MIBiG BGC0000335: cystomanamide A, cystomanamide B, cystomanamide C, cystomanamide D

Organism: Cystobacter fuscus (NCBI taxon 43)
Biosynthetic class: NRPS, Type I; PKS
Locus: KJ710244.1
Annotation: completeness unknown, quality questionable.

Compounds
- cystomanamide A: C28H44N6O9, 608.3170 Da; SMILES CC(C)CCCCC[C@@H](N)CC(=O)N[C@H](CC(N)=O)C(=O)N[C@@H]([C@@H](O)C(N)=O)C(=O)N[C@H]([C@@H](O)C1=CC=CC=C1)C(O)=O; database ids npatlas:NPA07209
- cystomanamide B: C40H57N7O14, 859.3963 Da; SMILES CC(C)CCCCC[C@@H](N)CC(=O)N[C@H](CC(N)=O)C(=O)N[C@@H]([C@@H](O)C(N)=O)C(=O)N[C@H]([C@@H](O)C1=CC=CC=C1)C(=O)OC[C@@H](O)C(=O)N[C@H](CC1=CC=C(O)C=C1)C(O)=O; database ids npatlas:NPA09617
- cystomanamide C: C34H54N6O14, 770.3698 Da; SMILES CC(C)CCCCC[C@H](CC(=O)N[C@H](CC(N)=O)C(=O)N[C@@H]([C@@H](O)C(N)=O)C(=O)N[C@H]([C@@H](O)C1=CC=CC=C1)C(O)=O)NC[C@@]1(O)OC[C@@H](O)[C@@H](O)[C@@H]1O; database ids npatlas:NPA05786
- cystomanamide D: C34H54N6O13, 754.3749 Da; SMILES CC(C)CCCCC[C@H](CC(=O)N[C@H](CC(N)=O)C(=O)N[C@@H]([C@@H](O)C(N)=O)C(=O)N[C@H](CC1=CC=CC=C1)C(O)=O)NC[C@@]1(O)OC[C@@H](O)[C@@H](O)[C@@H]1O; database ids npatlas:NPA06150

Assembly line
Modules named Unk have no recorded position, so they may be out of order or listed twice.
Module Unk01 on ctmA (NRPS type1): adenylation selecting asparagine
Module Unk02 on ctmC (NRPS type1): adenylation selecting asparagine
Module Unk03 on ctmC (NRPS type1): adenylation selecting phenylalanine, S-beta-hydroxyphenylalanine [Structure-based inference [doi:10.1021/ol500779s]]
Module Unk04 on ctmD (NRPS type1): adenylation selecting tyrosine [Structure-based inference [doi:10.1021/ol500779s]]

Genes, in cluster order
- AID65218.1: JmjC domain-containing protein
- AID65219.1: beta-lactamase. predicted role: biosynthetic, additional
- AID65220.1: beta-lactamase. predicted role: biosynthetic, additional
- AID65221.1: beta-lactamase. predicted role: biosynthetic, additional
- ctmA (AID65222.1): putative aspartate racemase. predicted role: biosynthetic; domain order CAL_domain - PKS_PP - PKS_KS(Hybrid-KS) - PKS_AT - PP-binding - Aminotran_3 - Condensation_LCL - AMP-binding - PCP - Epimerization - TIGR01720 - Condensation_DCL
- ctmB (AID65223.1): putative taurine catabolism dioxygenase. predicted role: biosynthetic, additional; domain order TauD
- ctmC (AID65224.1): nonribosomal peptide synthetase. predicted role: biosynthetic; domain order Condensation_LCL - AMP-binding - PCP - Condensation_LCL - AMP-binding - PCP - Epimerization - TIGR01720
- ctmD (AID65225.1): nonribosomal peptide synthetase. predicted role: biosynthetic; domain order NRPS-COM_Nterm - Condensation_DCL - FkbH - PCP - Condensation_LCL - AMP-binding - PCP - Epimerization - Thioesterase
- AID65226.1: short chain dehydrogenase. predicted role: biosynthetic, additional; domain order PKS_KR
- AID65227.1: LysR family transcriptional regulator. predicted role: regulatory

References: PMID 24735013, doi:10.1021/ol500779s